Fanca (MGI:MGI:1341823)
GO-CAM causal activity model. Organism: Mus musculus.

Annotated activities:
- Fanca acts causally upstream of or within obsolete regulation of DNA-binding transcription factor activity [mutant phenotype: PMID 24501220]
- Fanca acts causally upstream of or within male gonad development (results in development of seminiferous tubule) [mutant phenotype: PMID 12913077]
- Fanca acts causally upstream of or within regulation of cell population proliferation (occurs in primordial germ cell of gonad) [mutant phenotype: PMID 12913077]
- Fanca acts causally upstream of or within regulation of regulatory T cell differentiation [mutant phenotype: PMID 24501220]
- Fanca acts causally upstream of or within male meiotic nuclear division (occurs in spermatocyte; occurs in testis) [mutant phenotype: PMID 12913077]
- Fanca acts causally upstream of or within regulation of CD40 signaling pathway [mutant phenotype: PMID 24501220]
- Fanca acts causally upstream of or within regulation of inflammatory response [mutant phenotype: PMID 24501220]
- Fanca acts causally upstream of or within female gonad development (results in development of ovary) [mutant phenotype: PMID 12913077]